Pathway: L-methionine biosynthesis via salvage pathway
Organism: Desulfotalea psychrophila (strain LSv54 / DSM 12343)

Class: Amino-acid biosynthesis

Sub-pathway: S-methyl-5-thio-alpha-D-ribose 1-phosphate from S-methyl-5'-thioadenosine (hydrolase route)
Step 1 of 2: 5'-methylthioadenosine/S-adenosylhomocysteine nucleosidase, gene mtnN (DP0528), UniProt Q6AQW7, EC 3.2.2.9
  S-adenosyl-L-homocysteine + H2O = S-(5-deoxy-D-ribos-5-yl)-L-homocysteine + adenine [RHEA:17805]
  S-methyl-5'-thioadenosine + H2O = 5-(methylsulfanyl)-D-ribose + adenine [RHEA:13617]
  5'-deoxyadenosine + H2O => 5-deoxy-D-ribose + adenine [RHEA:29859]
  Function: Catalyzes the irreversible cleavage of the glycosidic bond in both 5'-methylthioadenosine (MTA) and S-adenosylhomocysteine (SAH/AdoHcy) to adenine and the corresponding thioribose, 5'-methylthioribose and S-ribosylhomocysteine, respectively. Also cleaves 5'-deoxyadenosine, a toxic by-product of radical S-adenosylmethionine (SAM) enzymes, into 5-deoxyribose and adenine.
  Evidence for the pathway: by sequence model
